Pathway: (R)-pantothenate biosynthesis
Organism: Pelobacter propionicus (strain DSM 2379 / NBRC 103807 / OttBd1)

Class: Cofactor biosynthesis

Sub-pathway: (R)-pantoate from 3-methyl-2-oxobutanoate
Step 1 of 2: 3-methyl-2-oxobutanoate hydroxymethyltransferase, gene panB (Ppro_3536), UniProt A1AUV8, EC 2.1.2.11
  (6R)-5,10-methylene-5,6,7,8-tetrahydrofolate + 3-methyl-2-oxobutanoate + H2O = 2-dehydropantoate + (6S)-5,6,7,8-tetrahydrofolate [RHEA:11824]
  Cofactors: Mg(2+)
  Location: Cytoplasm
  Evidence for the pathway: by sequence model

Sub-pathway: beta-alanine from L-aspartate
Step 1 of 1: Aspartate 1-decarboxylase, gene panD (Ppro_3533), UniProt A1AUV5, EC 4.1.1.11
  L-aspartate + H(+) = beta-alanine + CO2 [RHEA:19497]
  Cofactors: pyruvate
  Location: Cytoplasm
  Evidence for the pathway: by sequence model

Sub-pathway: (R)-pantothenate from (R)-pantoate and beta-alanine
Step 1 of 1: Pantothenate synthetase, gene panC (Ppro_3535), UniProt A1AUV7, EC 6.3.2.1
  (R)-pantoate + beta-alanine + ATP = (R)-pantothenate + AMP + diphosphate + H(+) [RHEA:10912]
  Location: Cytoplasm
  Function: Catalyzes the condensation of pantoate with beta-alanine in an ATP-dependent reaction via a pantoyl-adenylate intermediate.
  Evidence for the pathway: by sequence model
